Glycine and Serine Metabolism in Escherichia coli BL21(DE3)
Subsystem of iB21_1397, a genome-scale metabolic model of Escherichia coli BL21(DE3). It holds 14 reactions and 14 genes.

1. D-serine dehydrogenase
   Nicotinamide adenine dinucleotide phosphate + D-Serine <-> 2-Aminomalonate semialdehyde + H+ + Nicotinamide adenine dinucleotide phosphate - reduced  (cytosol)
   Genes: ydfG

2. L-serine dehydrogenase, EC 1.1.1.276
   Nicotinamide adenine dinucleotide phosphate + L-Serine <-> 2-Aminomalonate semialdehyde + H+ + Nicotinamide adenine dinucleotide phosphate - reduced  (cytosol)
   Genes: ydfG

3. Glycerate kinase, EC 2.7.1.31, 2.7.1.165
   ATP + (R)-Glycerate -> D-Glycerate 2-phosphate + ADP + H+  (cytosol)
   Genes: garK

4. N-methyltryptophan oxidase, EC 1.5.3.2
   N-Methyltryptophan + H2O + O2 -> Formaldehyde + Hydrogen peroxide + L-Tryptophan  (cytosol)
   Genes: solA

5. Phosphoglycerate dehydrogenase, EC 1.1.1.95
   3-Phospho-D-glycerate + Nicotinamide adenine dinucleotide -> 3-Phosphohydroxypyruvate + H+ + Nicotinamide adenine dinucleotide - reduced  (cytosol)
   Genes: serA

6. Phosphoserine transaminase, EC 2.6.1.52
   3-Phosphohydroxypyruvate + L-Glutamate -> 2-Oxoglutarate + O-Phospho-L-serine  (cytosol)
   Genes: serC

7. Phosphoserine phosphatase (L-serine), EC 3.1.3.3
   H2O + O-Phospho-L-serine -> Phosphate + L-Serine  (cytosol)
   Genes: serB

8. Glycine hydroxymethyltransferase, reversible, EC 2.1.2.1
   L-Serine + 5,6,7,8-Tetrahydrofolate <-> Glycine + H2O + 5,10-Methylenetetrahydrofolate  (cytosol)
   Genes: glyA

9. Glycine C-acetyltransferase, EC 2.3.1.29, 2.3.1.37
   Acetyl-CoA + Glycine <-> L-2-Amino-3-oxobutanoate + Coenzyme A  (cytosol)
   Genes: kbl

10. L-serine deaminase, EC 4.3.1.15, 4.3.1.19, 4.3.1.17
   L-Serine -> Ammonium + Pyruvate  (cytosol)
   Genes: tdcG or sdaA or sdaA or tnaA

11. Phospho-L-serine phosphatase (periplasmic), EC 3.1.3.3
   H2O + O-Phospho-L-serine -> Phosphate + L-Serine  (periplasm)
   Genes: aphA

12. D-serine deaminase, EC 4.3.1.18
   D-Serine -> Ammonium + Pyruvate  (cytosol)
   Genes: dsdA

13. Sarcosine oxidase, EC 1.5.3.1
   H2O + O2 + Sarcosine -> Formaldehyde + Glycine + Hydrogen peroxide  (cytosol)
   Genes: solA

14. L-threonine dehydrogenase, EC 1.1.1.103
   Nicotinamide adenine dinucleotide + L-Threonine -> L-2-Amino-3-oxobutanoate + H+ + Nicotinamide adenine dinucleotide - reduced  (cytosol)
   Genes: tdh